Ganglioside GM3 Synthase Deficiency in Mouse Models and Human Patients
Ganglioside GM3 Synthase Deficiency in Mouse Models and Human Patients. Kei-ichiro Inamori, et al. Int J Mol Sci. 2022 May;23(10):5368. PMC9141422, F1

Biosynthetic pathway of gangliosides and sulfatide. GlcCerS catalyzes with the addition of glucose to ceramide, and LacCerS subsequently adds galactose to GlcCer to form LacCer. GalCerS catalyzes with the addition of galactose to ceramide to form GalCer, and CST subsequently adds a sulfate group to form sulfatide SM4. Red rectangles indicate phenotypes observed in mouse KO models. Expression of globo-type GSLs (highlighted by blue rectangle) is elevated substantially in fibroblasts of human GM3S-deficiency patients. In contrast, in GM3S KO-mouse brains and fibroblasts, expression of globo-type GSLs is only slightly elevated, but that of o-series gangliosides (GM1b, GD1α, GD1c: highlighted by yellow rectangle) is elevated substantially (see main text).

Candidate Homo sapiens genes, from OCR of the figure and alias matching: UGT8, UGCG, B4GALT5, ST3GAL5, B3GALT4, ST3GAL2, ST3, ST6GALNAC5
